Sex bias of females in survival from cancer and infections. Is X the answer?
Sex bias of females in survival from cancer and infections. Is X the answer?. Abdullah Al Emran, et al. Br J Cancer. 2021 Jan 19 ;124(7):1184-1186. PMC7813969, F1

Males harbour one X chromosome with no functional Y chromosome homologue. Hence, mutation in the X-linked epigenetic modifier KDM6A with tumour-suppressive or immunomodulatory role will probably lead to cancer or infection in males. Immune-related genes will be repressed by EZH2-mediated H3K27me3 deposition resulting in low KDM6A protein and immune evasion in male patients. In females, with two X chromosome, [one active (Xa) and one inactive (Xi)], a single mutation (m) in KDM6A is less likely to develop cancer or infections since another functional allele escapes X inactivation. Cells with high KDM6A level would be expected to demethylate H3K27me3 resulting in activation of the interferon γ pathway resulting in inactivation of natural killer (NK), dendritic or cytotoxic T cells to induce anti-tumour immunity and adaptive immunity against virus-infected cells.

Text mining of the figure suggests these Homo sapiens genes: IFNG, EZH2, KDM6A
